DNA Repair

Organism: Homo sapiens
Source: Reactome R-HSA-73894; GO: DNA repair (GO:0006281)

Child pathways:
- DNA Double-Strand Break Repair
- Nucleotide Excision Repair
- Fanconi Anemia Pathway
- DNA Damage Bypass
- Base Excision Repair
- DNA Damage Reversal
- MMR

DNA repair is a phenomenal multi-enzyme, multi-pathway system required to ensure the integrity of the cellular genome. Living organisms are constantly exposed to harmful metabolic by-products, environmental chemicals and radiation that damage their DNA, thus corrupting genetic information. In addition, normal cellular pH and temperature create conditions that are hostile to the integrity of DNA and its nucleotide components. DNA damage can also arise as a consequence of spontaneous errors during DNA replication. The DNA repair machinery continuously scans the genome and maintains genome integrity by removing or mending any detected damage.
Depending on the type of DNA damage and the cell cycle status, the DNA repair machinery utilizes several different pathways to restore the genome to its original state. When the damage and circumstances are such that the DNA cannot be repaired with absolute fidelity, the DNA repair machinery attempts to minimize the harm and patch the insulted genome well enough to ensure cell viability.
Accumulation of DNA alterations that are the result of cumulative DNA damage and utilization of "last resort" low fidelity DNA repair mechanisms is associated with cellular senescence, aging, and cancer. In addition, germline mutations in DNA repair genes are the underlying cause of many familial cancer syndromes, such as Fanconi anemia, xeroderma pigmentosum, Nijmegen breakage syndrome and Lynch syndrome, to name a few.
When the level of DNA damage exceeds the capacity of the DNA repair machinery, apoptotic cell death ensues. Actively dividing cells have a very limited time available for DNA repair and are therefore particularly sensitive to DNA damaging agents. This is the main rationale for using DNA damaging chemotherapeutic drugs to kill rapidly replicating cancer cells.
There are seven main pathways employed in human DNA repair: DNA damage bypass, DNA damage reversal, base excision repair, nucleotide excision repair, mismatch repair, repair of double strand breaks and repair of interstrand crosslinks (Fanconi anemia pathway). DNA repair pathways are intimately associated with other cellular processes such as DNA replication, DNA recombination, cell cycle checkpoint arrest and apoptosis.
The DNA damage bypass pathway does not remove the damage, but instead allows translesion DNA synthesis (TLS) using a damaged template strand. Translesion synthesis allows cells to complete DNA replication, postponing the repair until cell division is finished. DNA polymerases that participate in translesion synthesis are error-prone, frequently introducing base substitutions and/or small insertions and deletions.
The DNA damage reversal pathway acts on a very narrow spectrum of damaging base modifications to remove modifying groups and restore DNA bases to their original state.
The base excision repair (BER) pathway involves a number of DNA glycosylases that cleave a vast array of damaged bases from the DNA sugar-phosphate backbone. DNA glycosylases produce a DNA strand with an abasic site. The abasic site is processed by DNA endonucleases, DNA polymerases and DNA ligases, the choice of which depends on the cell cycle stage, the identity of the participating DNA glycosylase and the presence of any additional damage. Base excision repair yields error-free DNA molecules.
Mismatch repair (MMR) proteins recognize mismatched base pairs or small insertion or deletion loops during DNA replication and correct erroneous base pairing by excising mismatched nucleotides exclusively from the nascent DNA strand, leaving the template strand intact.
Nucleotide excision repair pathway is involved in removal of bulky lesions that cause distortion of the DNA double helix. NER proteins excise the oligonucleotide that contains the lesion from the affected DNA strand, which is followed by gap-filling DNA synthesis and ligation of the repaired DNA molecule.
Double strand breaks (DSBs) in the DNA can be repaired via a highly accurate homologous recombination repair (HRR) pathway, or through error-prone nonhomologous end joining (NHEJ), single strand annealing (SSA) and microhomology-mediated end joining (MMEJ) pathways. DSBs can be directly generated by some DNA damaging agents, such as X-rays and reactive oxygen species (ROS). DSBs can also be intermediates of the Fanconi anemia pathway.
Interstrand crosslinking (ICL) agents damage the DNA by introducing covalent bonds between two DNA strands, which disables progression of the replication fork. The Fanconi anemia proteins repair the ICLs by unhooking them from one DNA strand. TLS enables the replication fork to bypass the unhooked ICL, resulting in two replicated DNA molecules, one of which contains a DSB and triggers double strand break repair, while the sister DNA molecule contains a bulky unhooked ICL, which is removed through NER.
Single strand breaks (SSBs) in the DNA, generated either by DNA damaging agents or as intermediates of DNA repair pathways such as BER, are converted into DSBs if the repair is not complete prior to DNA replication. Simultaneous inhibition of DSB repair and BER through cancer mutations and anti-cancer drugs, respectively, is synthetic lethal in at least some cancer settings, and is a promising new therapeutic strategy.
For reviews of DNA repair pathways, please refer to Lindahl and Wood 1999 and Curtin 2012.
References, PMID: 23175119, 10583946

Genes (sub-pathways included) (312): ABL1, ABRAXAS1, ACD, ACTB, ACTL6A, ACTR5, ACTR8, ADPRS, ALKBH2, ALKBH3, ALKBH5, APBB1, APEX1, AQR, ASCC1, ASCC2, ASCC3, ATM, ATR, ATRIP, BABAM1, BABAM2, BAP1, BARD1, BAZ1B, BLM, BRCA1, BRCA2, BRCC3, BRIP1, CCNA1, CCNA2, CCNH, CDK2, CDK7, CENPS, CENPX, CETN2, CHD1L, CHEK1, CHEK2, CLSPN, COPS2, COPS3, COPS4, COPS5, COPS6, COPS7A, COPS7B, COPS8, CUL4A, CUL4B, DCLRE1A, DCLRE1B, DCLRE1C, DDB1, DDB2, DNA2, DTL, ELL, EME1, EME2, ERCC1, ERCC2, ERCC3, ERCC4, ERCC5, ERCC6, ERCC8, EXO1, EYA1, EYA2, EYA3, EYA4, FAAP100, FAAP20, FAAP24, FAN1, FANCA, FANCB, FANCC, FANCD2, FANCE, FANCF, FANCG, FANCI, FANCL, FANCM, FEN1, FIGNL1, FIRRM, FTO, GEN1, GPS1, GTF2H1, GTF2H2, GTF2H3, GTF2H4, GTF2H5, H2AB1, H2AC14, H2AC18, H2AC20, H2AC4, H2AC6, H2AC7, H2AJ, H2AX, H2AZ2, H2BC1, H2BC11, H2BC12, H2BC12L, H2BC13, H2BC14, H2BC15, H2BC17, H2BC21, H2BC26, H2BC3, H2BC4, H2BC5, H2BC9, H3-4, H4C1, HERC2, HUS1, INO80, INO80B, INO80C, INO80D, INO80E, ISG15, ISY1, KAT5, KDM4A, KDM4B, KPNA2, LIG1, LIG3, LIG4, MAD2L2, MAPK8, MBD4, MCRS1, MDC1, MGMT, MLH1, MNAT1, MPG, MRE11, MSH2, MSH3, MSH6, MUS81, MUTYH, NBN, NEIL1, NEIL2, NEIL3, NFRKB, NHEJ1, NPLOC4, NSD2, NTHL1, OGG1, PALB2, PARG, PARP1, PARP2, PAXIP1, PCLAF, PCNA, PIAS1, PIAS3, PIAS4, PMS2, PNKP, POLB, POLD1, POLD2, POLD3, POLD4, POLE, POLE2, POLE3, POLE4, POLH, POLI, POLK, POLL, POLM, POLN, POLQ, POLR2A, POLR2B, POLR2C, POLR2D, POLR2E, POLR2F, POLR2G, POLR2H, POLR2I, POLR2J, POLR2K, POLR2L, POT1, PPIE, PPP4C, PPP4R2, PPP5C, PRKDC, PRPF19, RAD1, RAD17, RAD18, RAD23A, RAD23B, RAD50, RAD51, RAD51AP1, RAD51B, RAD51C, RAD51D, RAD52, RAD9A, RAD9B, RBBP8, RBX1, RCHY1, REV1, REV3L, RFC1, RFC2, RFC3, RFC4, RFC5, RHNO1, RIF1, RMI1, RMI2, RNF111, RNF168, RNF4, RNF8, RPA1, RPA2, RPA3, RPS27A, RTEL1, RUVBL1, SEM1, SIRT6, SLX1A, SLX4, SMARCA5, SMUG1, SPIDR, SPRTN, SUMO1, SUMO2, SUMO3, TCEA1, TDG, TDP1, TDP2, TERF1, TERF2, TERF2IP, TFPT, TIMELESS, TINF2, TIPIN, TOP3A, TOPBP1, TP53, TP53BP1, TRIM25, UBA52, UBA7, UBB, UBC, UBE2B, UBE2I, UBE2L6, UBE2N, UBE2T, UBE2V2, UBXN1, UFD1, UIMC1, UNG, USP1, USP10, USP43, USP45, USP7, UVSSA, VCP, WDR48, WRN, XAB2, XPA, XPC, XRCC1, XRCC2, XRCC3, XRCC4, XRCC5, XRCC6, YY1, ZNF830